Organism: Mus musculus
Source: miRTarBase
Content: experimentally tested microRNA to target interactions; genes are those of the organism named

Weak evidence from HITS-CLIP聽, PMID 24038734 (1):
- Socs6 (suppressor of cytokine signaling 6)

microRNA: hsa-miR-5587-5p
